# D-aspartate oxidase (DDO, UniProt Q99489)

Organism: Homo sapiens
Cofactors: FAD
EC: 1.4.3.1

## Function
Selectively catalyzes the oxidative deamination of D-aspartate and its N-methylated derivative, N-methyl D-aspartate.

## Reactions catalysed
D-Aspartic acid + Water + Oxygen <=> Oxalacetic acid + Ammonia + Hydrogen peroxide